Ortholog: small nucleolar RNA SNORA18
KEGG ortholog K26327
Symbol: SNORA18, ACA18

## Functional classification
- KEGG Orthology (KO) > Brite Hierarchies > Protein families: genetic information processing > Ribosome biogenesis
- KEGG Orthology (KO) > Brite Hierarchies > RNA family > Non-coding RNAs
- Ribosome biogenesis > Related small nucleolar RNAs > Box H/ACA snoRNAs > SnoRNAs act as guides for pseudouridynation
- Non-coding RNAs > Small nucleolar RNA

## Genes in model organisms
- Homo sapiens (human): 124900205, 124900362, 124900562, SNORA18
- Mus musculus (house mouse): Gm24455
- Rattus norvegicus (rat): Snora18, 120096793, 120101255, 120102019
- Danio rerio (zebrafish): 137495809

## References
- Kiss AM et al. Human box H/ACA pseudouridylation guide RNA machinery. Mol Cell Biol 24:5797-807 (2004) doi:10.1128/MCB.24.13.5797-5807.2004
